Organism: Homo sapiens

Receptors in cell-cell communication lists:
- ALOX5 (Polyunsaturated fatty acid 5-lipoxygenase): listed by CellTalkDB, Guide to Pharmacology (via LIANA), LRdb, NicheNet v1, NicheNet v2, OmniPath ligrecextra, iTALK; stimulation; PMID 27592027, 26396238, 26327594, 9445303, 19233132
- CYSLTR1 (Cysteinyl leukotriene receptor 1): listed by Pavlicev 2017
- CYSLTR2 (Cysteinyl leukotriene receptor 2): listed by Pavlicev 2017
- FPR2 (N-formyl peptide receptor 2): listed by Pavlicev 2017

Ligand: ALOX5AP
Protein name: Arachidonate 5-lipoxygenase-activating protein